MAPs alleviates AFB1-induced bursa of Fabricius injury by regulating redox and apoptotic signaling pathway in broilers
Marine algal polysaccharides alleviate aflatoxin B1-induced bursa of Fabricius injury by regulating redox and apoptotic signaling pathway in broilers. Yan Guo, et al. Poult Sci. 2021 Feb;100(2):844-857. PMC7858151, F8

Proposed mechanism of MAPs alleviates AFB1-induced bursa of Fabricius injury by regulating redox and apoptotic signaling pathway in broilers.

Automatic matches of the figure's words to Homo sapiens gene names (unchecked): KEAP1, BAX, CAT
